Curated chemical-gene interactions, Comparative Toxicogenomics Database
Organism: Homo sapiens

Interactions in context:
- [VKORC1L1 protein results in increased reduction of the compound] which results in increased carboxylation of and results in increased activity of F9 protein (PMID 29581108)
- [VKORC1 protein results in increased reduction of the compound] which results in increased carboxylation of and results in increased activity of F9 protein (PMID 29581108)
- coumachlor inhibits the reaction [VKORC1 protein results in increased reduction of the compound] (PMID 29581108)
- fluindione inhibits the reaction [VKORC1 protein results in increased reduction of the compound] (PMID 29581108)
- VKORC1 protein results in increased reduction of the compound (PMID 23928358, 29581108)
- Warfarin inhibits the reaction [VKORC1 protein results in increased reduction of the compound] (PMID 23928358, 29581108)
- coumachlor inhibits the reaction [VKORC1L1 protein results in increased reduction of the compound] (PMID 29581108)
- fluindione inhibits the reaction [VKORC1L1 protein results in increased reduction of the compound] (PMID 29581108)
- VKORC1L1 protein results in increased metabolism of the compound (PMID 23710884)
- VKORC1L1 protein results in increased reduction of the compound (PMID 23928358, 29581108)
- Warfarin affects the reaction [VKORC1L1 protein results in increased reduction of the compound] (PMID 23928358)
- Warfarin inhibits the reaction [VKORC1L1 protein results in increased metabolism of the compound] (PMID 23710884)
- Warfarin inhibits the reaction [VKORC1L1 protein results in increased reduction of the compound] (PMID 29581108)

Compound: vitamin K1 oxide (MeSH C016186)
